Relations of Homo sapiens FCGR3B in Comparative Toxicogenomics Database, through Pathway Commons
Gene-to-gene relations here were derived automatically, often by joining two papers through a shared chemical. They need not mean that one gene acts on the other.

FCGR3B is affected by CGP 52608 [PMID 28238834]; all-trans-retinoic acid [PMID 33167477]; benzo[a]pyrene [PMID 30157460]; clozapine [PMID 16510162]; hydrogen peroxide [PMID 16510162]; lead diacetate; mercury dichloride; methotrexate [PMID 17400583]; nickel atom [PMID 24768652]; ozone [PMID 23033980]; tetrathiomolybdate(2-) [PMID 37290678]; zinc sulfate [PMID 32712770]; ziram [PMID 32712770].
FCGR3B is in a complex with RORA.